probable transcriptional regulator (PA3927)

Organism: Pseudomonas aeruginosa PAO1
Location: Cytoplasmic
General function: regulation of transcription, DNA-templated
Specific function: sequence-specific DNA binding, DNA binding, sequence-specific DNA binding transcription factor activity

Gene Ontology:
Function: sequence-specific DNA binding; DNA binding; sequence-specific DNA binding transcription factor activity
Process: regulation of transcription, DNA-templated